Reaction catalysed:
- Hydrolysis of terminal, non-reducing (1->4)-linked alpha-D-glucose residues with release of alpha-D-glucose
Cofactors recorded on its proteins: NAD(+) (3), Mn(2+) (3), Co(2+) (2), Ni(2+) (2), Ca(2+) (1), Fe(2+) (1), Mg(2+) (1), Sr(2+) (1)
Pathways recorded on its proteins:
- Carbohydrate degradation (1)
- Glycan degradation; palatinose degradation (1)

Swiss-Prot proteins (55 in 43 organisms):
- Aedes aegypti (Yellowfever mosquito) (Culex aegypti): MAL1 (P13080)
- Anopheles gambiae (African malaria mosquito): MAL1 (Q7PYT9)
- Apis mellifera (Honeybee): Q17058
- Aspergillus clavatus (strain ATCC 1007 / CBS 513.65 / DSM 816 / NCTC 3887 / NRRL 1 / QM 1276 / 107): agdC (A1CNK4)
- Aspergillus fischeri (strain ATCC 1020 / DSM 3700 / CBS 544.65 / FGSC A1164 / JCM 1740 / NRRL 181 / WB 181) (Neosartorya fischeri): agdC (A1D1E6)
- Aspergillus flavus (strain ATCC 200026 / FGSC A1120 / IAM 13836 / NRRL 3357 / JCM 12722 / SRRC 167): agdC (B8MZ41)
- Aspergillus fumigatus (strain ATCC MYA-4609 / CBS 101355 / FGSC A1100 / Af293) (Neosartorya fumigata): agdC (Q4WRH9)
- Aspergillus fumigatus (strain CBS 144.89 / FGSC A1163 / CEA10) (Neosartorya fumigata): agdC (B0XNL6)
- Aspergillus nidulans (strain FGSC A4 / ATCC 38163 / CBS 112.46 / NRRL 194 / M139) (Emericella nidulans): agdC (Q5AWI5)
- Aspergillus niger: aglA (P56526)
- Aspergillus oryzae (strain ATCC 42149 / RIB 40) (Yellow koji mold): agdC (Q2UQV7), agdA (Q12558)
- Aspergillus terreus (strain NIH 2624 / FGSC A1156): agdC (Q0CMA7)
- Bacillus thermoamyloliquefaciens: Q9F234, P80072
- Beta vulgaris (Sugar beet): O04931
- Bos taurus (Bovine): GAA (Q9MYM4)
- Candida albicans (Yeast): MAL2 (Q02751)
- Candida tsukubaensis (Yeast) (Pseudozyma tsukubaensis): P29064
- Culex pipiens (House mosquito): CPM1 (Q95WY5)
- Culex quinquefasciatus (Southern house mosquito) (Culex pungens): MAL1 (B0XAA1)
- Drosophila melanogaster (Fruit fly): Mal-A1 (P07190), Mal-A2 (P07191), Mal-A3 (P07192)
- Drosophila virilis (Fruit fly): Mal-B1 (O16098), Mal-B2 (O16099)
- Erwinia rhapontici (Pectobacterium rhapontici): palH (Q9AI65)
- Escherichia coli (strain K12): malZ (P21517)
- Homo sapiens (Human): GANC (Q8TET4), GAA (P10253), MGAM (O43451)
- Hordeum vulgare (Barley): Q43763
- Macaca fascicularis (Crab-eating macaque) (Cynomolgus monkey): GANC (Q9BE70)
- Mucor javanicus: Q92442
- Mus musculus (Mouse): Ganc (Q8BVW0), Gaa (P70699)
- Oryza sativa subsp. japonica (Rice): Os06g0675700 (Q653V7)
- Pediococcus pentosaceus: agl (P43473)
- Pongo abelii (Sumatran orangutan) (Pongo pygmaeus abelii): GAA (Q5R7A9)
- Rattus norvegicus (Rat): Gaa (Q6P7A9)
- Rhizobium meliloti (strain 1021) (Ensifer meliloti) (Sinorhizobium meliloti): aglA (Q9Z3R8)
- Saccharolobus solfataricus (strain 98/2) (Sulfolobus solfataricus): malA (D0KQM8)
- Saccharolobus solfataricus (strain ATCC 35092 / DSM 1617 / JCM 11322 / P2) (Sulfolobus solfataricus): malA (P0CD66)
- Saccharomyces cerevisiae (Baker's yeast): MAL62 (P07265)
- Saccharomyces cerevisiae (strain ATCC 204508 / S288c) (Baker's yeast): MAL12 (P53341), MAL32 (P38158)
- Schizosaccharomyces pombe (strain 972 / ATCC 24843) (Fission yeast): agl1 (Q9C0Y4), gto1 (Q9URX4), gto2 (Q09901), mal1 (Q9P6J3)
- Spinacia oleracea (Spinach): O04893
- Tetrahymena pyriformis: O00906
- Thermotoga maritima (strain ATCC 43589 / DSM 3109 / JCM 10099 / NBRC 100826 / MSB8): aglA (O33830)
- Thermotoga neapolitana: aglA (O86960)
- Trichophyton mentagrophytes (strain ATCC MYA-4681 / CBS 112371) (Arthroderma benhamiae): ARB_02101 (D4B0X3)

This is EC 3.2.1.20, alpha-glucosidase.
Other names: acid maltase; glucoinvertase; glucosidosucrase; lysosomal alpha-glucosidase; maltase; maltase-glucoamylase
Class: Hydrolases (EC 3.-.-.-) > Glycosylases (EC 3.2.-.-) > Glycosidases, i.e. enzymes hydrolyzing O- and S-glycosyl compounds (EC 3.2.1.-)
Comments:
- This single entry covers a group of enzymes whose specificity is directed mainly toward the exohydrolysis of (1->4)-alpha-glucosidic linkages, and that hydrolyze oligosaccharides rapidly, relative to polysaccharides, which are hydrolyzed relatively slowly, or not at all.
- The intestinal enzyme also hydrolyzes polysaccharides, catalyzing a reaction similar to EC 3.2.1.3, but releasing alpha- rather than beta-glucose residues.
- The enzyme can also hydrolyze (1->6)-alpha-glucose links, but more slowly.
